ABCC4 inhibition as a potential therapeutic strategy against SHH-MB
An ABC transporter as a potential target against SHH-Medulloblastoma: From Benchtop to Bedside. Jingwen Zhu, et al. Oncotarget. 2022;13:1017-1019. PMC9457923, F1

(A) A diagram of the SHH signaling pathway with its current inhibitors and therapeutics against SHH-MB (black boxes), and potential strategies to inhibit ABCC4 (red box). (B) A scheme depicting how to achieve efficacy of an ABCC4 inhibitor. After diagnosis, ABCC4 expression profiling would be recommended to ensure that the treatment of SHH-MB with an ABCC4 inhibitor only targets those patients with elevated ABCC4 level. This strategy may be applicable to other cancers arising from dysregulated SHH signaling (purple ellipses) or other malignancies in which high ABCC4 expression is a hallmark of poor prognosis (yellow ellipses). Among these diseases, black font indicates cancers in which ABCC4 has been suggested as a therapeutic target whereas white font indicates diseases in which ABCC4’s impact is still unclear.

Candidate Homo sapiens genes, from OCR of the figure and alias matching: PTCH1, SMO, SHH, GLI2, SUFU, ABCC4
